ANXA5 (Homo sapiens): relations recorded in Comparative Toxicogenomics Database
Gene-to-gene relations here were derived automatically, often by joining two papers through a shared chemical. They need not mean that one gene acts on the other.

ANXA5 has its expression controlled by FGF2 [PMID 37664457]; LDHA [PMID 25762632]; LGALS1 [PMID 20695460]; NOG [PMID 27188386]; TGFB1 [PMID 30165855]; TNFSF10 [PMID 18377872].
ANXA5 has its state changed by ADRA1A [PMID 11578147, 16076491, 20030735]; ADRA1B [PMID 11578147, 16076491, 20030735]; ADRA1D [PMID 11578147, 16076491, 20030735]; ADRA2A [PMID 11578147, 16076491, 20030735]; ADRA2B [PMID 11578147, 16076491, 20030735]; ADRA2C [PMID 11578147, 16076491, 20030735]; AGT [PMID 11578147, 16076491, 18331727]; AKT1 [PMID 11578147, 16076491, 16094411]; ATOX1 [PMID 15359738, 32278528]; ATP2B1 [PMID 11578147, 16076491, 16452157]; ATP2B4 [PMID 11578147, 16076491, 16452157]; ATP7A [PMID 11350187, 14985339, 15359738, 15467011, 15923132, 21336677 and 5 more]; ATP7B [PMID 15359738, 16549536, 24368744, 24522273, 32278528]; BDKRB1 [PMID 11578147, 16076491]; BDKRB2 [PMID 11578147, 15363968, 16076491, 17571167, 18054572]; C5 [PMID 11578147, 16076491, 19284563, 19346296]; CASR [PMID 11578147, 16076491, 17041782, 19781536, 21562303]; CAV3 [PMID 11578147, 16076491, 21294223]; CCL11 [PMID 10984371, 11578147, 16076491]; CCL13 [PMID 10984371, 11578147, 16076491]; CCL2 [PMID 10984371, 11578147, 16076491, 16771778]; CCL5 [PMID 10984371, 11578147, 16076491]; CCL7 [PMID 10984371, 11578147, 16076491]; CCR10 [PMID 11578147, 12055238, 16076491]; CCR4 [PMID 11578147, 12055238, 16076491].
ANXA5 has its state changed by CCR8 [PMID 11578147, 12055238, 16076491]; CCR9 [PMID 11578147, 12055238, 16076491]; CD28 [PMID 11578147, 14607919, 16076491]; CHRM1 [PMID 11578147, 12456425, 16076491]; CHRNA7 [PMID 11578147, 16076491, 21051662, 21715663]; CHRNB2 [PMID 11578147, 16076491, 21715663]; CLDN3 [PMID 15359738, 23053666]; CLDN4 [PMID 15359738, 23053666]; CXCL10 [PMID 11578147, 16076491, 25833952]; CXCL12 [PMID 10984371, 11578147, 11872090, 16076491]; CXCL2 [PMID 11578147, 16076491, 25833952]; CXCL5 [PMID 11578147, 16076491, 25833952]; CXCL8 [PMID 10984371, 11298490, 11578147, 15748943, 16076491]; CXCL9 [PMID 11578147, 12517959, 16076491, 25833952]; CXCR1 [PMID 11298490, 11578147, 12055238, 16076491]; CXCR2 [PMID 11298490, 11578147, 16076491, 25833952]; CXCR3 [PMID 11578147, 12055238, 12517959, 16076491, 25833952]; CXCR4 [PMID 11578147, 12055238, 16076491]; CXCR5 [PMID 11578147, 12055238, 16076491]; CYP2C9 [PMID 14726986, 15094477, 16076491]; CYP2D6 [PMID 14726986, 15094477, 16076491]; CYP2E1 [PMID 11578147, 16076491, 19028543]; CYSLTR1 [PMID 8014876, 9934474, 10391245, 10462554, 10509933, 11093801 and 7 more]; CYSLTR2 [PMID 11093801, 11578147, 16076491]; EDN1 [PMID 11578147, 16076491, 19429182].
ANXA5 has its state changed by EGF [PMID 11527950, 11578147, 16076491]; F2 [PMID 2125206, 11578147, 16076491, 22244921]; F2RL1 [PMID 11578147, 16076491, 16793902, 17571167]; F2RL3 [PMID 11578147, 16076491, 16702038]; GPBAR1 [PMID 11578147, 16076491, 23022524]; HCAR3 [PMID 11578147, 16076491, 19237584]; HRH1 [PMID 2419744, 11238657, 11578147, 16076491, 19443731, 32061592]; HRH4 [PMID 11181941, 11578147, 16076491, 17507084]; IFNG [PMID 11578147, 16076491, 23747339, 26609140]; IL1B [PMID 11578147, 16076491, 23747339]; ITPR1 [PMID 11578147, 16076491, 17241155]; KCNN4 [PMID 11578147, 14985237, 16076491]; KDR [PMID 11578147, 16076491]; KNG1 [PMID 10535458, 11578147, 15363968, 16076491, 18054572]; MTHFR [PMID 15359738, 24583748]; OGA; OR1D2 [PMID 11578147, 16076491, 21454470]; P2RX3 [PMID 11578147, 12694404, 16076491]; P2RX7 [PMID 11578147, 16076491]; P2RY1 [PMID 11578147, 12694404, 16076491]; P2RY2 [PMID 11578147, 16076491]; P2RY4 [PMID 11578147, 12694404, 16076491]; PAFAH1B1 [PMID 11578147, 15001556, 16076491]; PDGFB [PMID 11578147, 16076491, 19576918]; PKD1 [PMID 11578147, 15001556, 16076491].
ANXA5 has its state changed by PKD2 [PMID 11578147, 15001556, 16076491]; PLA2G1B [PMID 11578147, 15528384, 16076491]; PON2 [PMID 11578147, 16076491, 16141008]; PRKCE [PMID 11578147, 16076491, 16793902]; PRKD1 [PMID 11578147, 15471852, 16076491]; PTGDR2 [PMID 11578147, 16076491, 16256979]; PTGIR [PMID 11578147, 16076491]; PTH [PMID 11578147, 16076491, 16094769]; RYR1 [PMID 11578147, 16076491, 16372898, 18719443, 19191329]; SCO1 [PMID 15359738, 21563821]; SCO2 [PMID 15359738, 21563821, 23345593]; SCT [PMID 1220513, 11578147, 16076491]; SELENBP1 [PMID 15359738, 23720494]; SLC31A1 [PMID 15359738, 25594011, 32278528]; SLC31A2 [PMID 15359738, 24522273]; SMIM1 [PMID 15359738, 23720494]; SPHK1 [PMID 11578147, 16076491]; STIM1 [PMID 11578147, 16076491, 18439569]; TGFA [PMID 9263032, 11527950, 11578147, 16076491]; TGFB1 [PMID 11578147, 15703175, 16076491]; TNF [PMID 11578147, 16076491, 18704935, 23747339, 26609140]; TRPA1 [PMID 11578147, 16076491, 17314320, 17684094, 19507004]; TRPC1 [PMID 11578147, 16076491, 24953315]; TRPC6 [PMID 11535132, 11578147, 14551041, 16076491, 21562303]; TRPM2 [PMID 11578147, 16076491, 22036725].
ANXA5 has its state changed by TRPM7 [PMID 11578147, 16076491, 19515901]; TRPV1 [PMID 11578147, 11606325, 16076491, 16597917, 17332266, 17508023 and 1 more]; TRPV2 [PMID 11578147, 16076491]; TRPV4 [PMID 11578147, 16076491, 18355916]; TRPV5 [PMID 11578147, 16076491, 23747339]; TRPV6 [PMID 11578147, 16076491, 17292493, 19996302, 21146870, 30170189]; VEGFA [PMID 11578147, 14551041, 16076491, 30524369].
ANXA5 is affected by (Z)-3-butylidenephthalide [PMID 23770345]; 17beta-estradiol [PMID 30165855]; 4,4'-sulfonyldiphenol [PMID 31945527, 34186270]; 5-aza-2'-deoxycytidine [PMID 16367923, 17330099]; 9-cis-retinoic acid [PMID 28886987]; CGP 52608 [PMID 28238834]; Ca ++ [PMID 16076491]; Copper; Delta(9)-tetrahydrocannabinol [PMID 16039398]; Destruxin B [PMID 22465936]; Glucose [PMID 31655124]; Lactic Acid [PMID 30851411]; N(alpha)-methyl-L-tryptophan [PMID 31054353]; N,N-diethyl-m-toluamide [PMID 30880218]; N-acetyl-L-cysteine [PMID 22093110]; Ptaquiloside [PMID 22143989]; Resveratrol [PMID 12060119]; Salinomycin [PMID 19682730]; Sodium salicylate [PMID 10090950]; acrylamide [PMID 22543296]; aflatoxin B1 [PMID 19770486, 25378103, 27153756, 33354967]; all-trans-retinoic acid [PMID 15982314, 16604517, 21934132, 28886987, 30806631, 33167477]; aristolochic acid A [PMID 33212167]; arsenite(3-) [PMID 23974009]; asbestos [PMID 22398240].
ANXA5 is affected by atrazine [PMID 22378314]; benzatropine [PMID 34122009]; benzo[a]pyrene [PMID 21839799, 22581694, 32234424]; beryllium sulfate [PMID 16314022]; bis(2-ethylhexyl) phthalate [PMID 31163220]; bisphenol A [PMID 34186270, 37567409]; bisphenol F [PMID 34186270]; cadmium dichloride [PMID 24527689]; carbamazepine [PMID 25979313]; chloropicrin [PMID 26352163]; chlorpyrifos [PMID 24793810]; cisplatin [PMID 18289764, 21924258, 27392435, 27594783]; clozapine [PMID 34122009]; copper(II) sulfate [PMID 19549813]; crocidolite asbestos [PMID 29553831]; cyclosporin A [PMID 20106945, 25562108]; dorsomorphin [PMID 27188386]; entinostat [PMID 27188386]; enzyme inhibitor [PMID 23301498]; fentin chloride [PMID 30806631]; fluoxetine [PMID 16076491]; glycidyl methacrylate [PMID 36641056]; graphite [PMID 22157353]; hydrogen peroxide [PMID 34581912]; indometacin [PMID 18678619].
ANXA5 is affected by ivermectin [PMID 32959892]; lead diacetate; lead(0) [PMID 28903495]; lipopolysaccharide [PMID 22777745]; nitric oxide [PMID 16024610]; organometallic compound [PMID 17210701]; paracetamol [PMID 29067470, 29246445]; paraquat [PMID 20883675, 32680482]; perfluorooctanoic acid [PMID 26879310]; phenylmercury acetate [PMID 26272509, 27188386]; picoxystrobin [PMID 33512557]; quercetin [PMID 18377872]; rotenone [PMID 23186747, 33512557]; ruthenium atom [PMID 17210701]; ruthenium molecular entity [PMID 17210701]; sodium arsenite [PMID 24100277]; sodium fluoride [PMID 22093110]; sulindac sulfide [PMID 18678619]; thapsigargin [PMID 22378314]; tributylstannane [PMID 30806631]; triphenyltin analog [PMID 31634547]; troglitazone [PMID 19631733]; valproic acid [PMID 15345369, 19136453, 23179753, 24383497, 24896083, 24935251 and 5 more]; vorinostat [PMID 17330099]; zinc pyrithione [PMID 21424779].
ANXA5 is in a complex with RORA.